A biochemical reaction

[Equation]
Isocitrate + NADP+ <=> 2-Oxoglutarate + CO2 + NADPH + H+

[Compounds]
- NADPH (C00005, C21H30N7O17P3)
- NADP+ (C00006, C21H29N7O17P3)
- CO2 (C00011, CO2)
- 2-Oxoglutarate (C00026, C5H6O5)
- H+ (C00080, H)
- Isocitrate (C00311, C6H8O7)

[Substrate-product pairs]
- NADPH / NADP+ (RC00001)
- 2-Oxoglutarate / Isocitrate (RC00114)
- CO2 / Isocitrate (RC02801)

[Pathways]
- Glutathione metabolism (map00480)
- Other carbon fixation pathways (map00720)
- Metabolic pathways (map01100)
- Microbial metabolism in diverse environments (map01120)
- Carbon metabolism (map01200)
- 2-Oxocarboxylic acid metabolism (map01210)
- Biosynthesis of amino acids (map01230)

[Modules]
- Citrate cycle (TCA cycle, Krebs cycle) (M00009)
- Citrate cycle, first carbon oxidation, oxaloacetate => 2-oxoglutarate (M00010)
- Reductive citrate cycle (Arnon-Buchanan cycle) (M00173)

Name of this reaction: isocitrate:NADP+ oxidoreductase (decarboxylating)
KEGG reaction R00267

[Enzymes]
- isocitrate dehydrogenase (NADP+) (EC 1.1.1.42)

[Orthologs]
- isocitrate dehydrogenase (IDH1, IDH2, K00031): human IDH1, IDH2; budding yeast IDP1, IDP2, IDP3; Arabidopsis ICDH, cICDH, AT5G14590; E. coli icd

[Comment]
- two-step reaction (see R01899+R00268)

[Cross-references]
- RHEA: 19632
